A compound

[Properties]
Formula: C39H68N7O17P3S
Exact mass: 1031.3605
Mol weight: 1031.98

[Reactions]
Stearoyl-CoA + 2 Ferrocytochrome b5 + Oxygen + 2 H+ <=> this compound + 2 Ferricytochrome b5 + 2 H2O (R02222, EC 1.14.19.1)
this compound + H2O <=> CoA + (9Z)-Octadecenoic acid (R08176, EC 3.1.2.2)
this compound + [Reduced NADPH---hemoprotein reductase] + Oxygen <=> 18-Hydroxyoleoyl-CoA + [Oxidized NADPH---hemoprotein reductase] + H2O (R10999, EC 1.14.14.129, 1.14.13.204)
this compound + 2 Ferrocytochrome b5 + Oxygen + 2 H+ <=> Linoleoyl-CoA + 2 Ferricytochrome b5 + 2 H2O (R11043, EC 1.14.19.6)
Stearoyl-CoA + NADPH + H+ + Oxygen <=> this compound + NADP+ + 2 H2O (R12048, EC 1.14.19.-)
this compound + 2 Ferrocytochrome b5 + Oxygen + 2 H+ <=> (6Z,9Z)-Octadecadienoyl-CoA + 2 Ferricytochrome b5 + 2 H2O (R12167, EC 1.14.19.3)

[Pathways]
Biosynthesis of unsaturated fatty acids (map01040)
Fatty acid metabolism (map01212)

[Classification]
Lipids > FA  Fatty acyls > FA07 Fatty esters > FA0705 Fatty acyl CoAs

The compound described above: Oleoyl-CoA
KEGG compound C00510
Also called: (9Z)-Octadecenoyl-CoA

[Cross-references]
PubChem: 3793
ChEBI: 15534
LIPIDMAPS: LMFA07050356
PDB-CCD: 3VV[PDBj]
J-GLOBAL: J203.108F
